L-valine(out) + L-aspartate(in) = L-valine(in) + L-aspartate(out)
Rhea reaction RHEA:76323

Left side:
- L-valine [L-valine zwitterion] (outside): CHEBI:57762; formula C5H11NO2, charge 0; SMILES CC(C)[C@H]([NH3+])C(=O)[O-]
- L-aspartate [L-aspartate(1−)] (inside): CHEBI:29991; formula C4H6NO4, charge -1; SMILES [NH3+][C@@H](CC(=O)[O-])C(=O)[O-]
Right side:
- L-valine [L-valine zwitterion] (inside): CHEBI:57762; formula C5H11NO2, charge 0; SMILES CC(C)[C@H]([NH3+])C(=O)[O-]
- L-aspartate [L-aspartate(1−)] (outside): CHEBI:29991; formula C4H6NO4, charge -1; SMILES [NH3+][C@@H](CC(=O)[O-])C(=O)[O-]
Reaction SMILES (left to right): CC(C)[C@H]([NH3+])C(=O)[O-].[NH3+][C@@H](CC(=O)[O-])C(=O)[O-]>>CC(C)[C@H]([NH3+])C(=O)[O-].[NH3+][C@@H](CC(=O)[O-])C(=O)[O-]
Status: approved, transport across a membrane, chemically balanced.

Enzymes curated in Swiss-Prot (3 proteins, 3 organisms):
- Mus musculus (Mouse): Slc7a13, Solute carrier family 7 member 13 (Q91WN3; experimental; PMID:26739563)
- Homo sapiens (Human): SLC7A13, Solute carrier family 7 member 13 (Q8TCU3; by similarity)
- Rattus norvegicus (Rat): Slc7a13, Solute carrier family 7 member 13 (Q5RKI7; by similarity)

Literature: PMID:26739563
